Relations of Homo sapiens keratan sulfate in HumanCyc, through Pathway Commons
Pathway Commons derived these pairs by rule from the database's reactions. Any PMIDs belong to those reactions, and may not test the pair.

keratan sulfate is produced from 3'-phosphonato-5'-adenylyl sulfate(4-).